Organism: Streptococcus pneumoniae serotype 2 (strain D39 / NCTC 7466)

Sub-pathway: carbamoyl phosphate from bicarbonate
Step 1 of 1: Carbamoyl phosphate synthase large chain, gene carB (SPD_1131), UniProt Q04K48, EC 6.3.4.16, 6.3.5.5
  hydrogencarbonate + L-glutamine + 2 ATP + H2O = carbamoyl phosphate + L-glutamate + 2 ADP + phosphate + 2 H(+) [RHEA:18633]
  hydrogencarbonate + NH4(+) + 2 ATP = carbamoyl phosphate + 2 ADP + phosphate + 2 H(+) [RHEA:18029]
  Cofactors: Mg(2+), Mn(2+)
  Function: Large subunit of the glutamine-dependent carbamoyl phosphate synthetase (CPSase). CPSase catalyzes the formation of carbamoyl phosphate from the ammonia moiety of glutamine, carbonate, and phosphate donated by ATP, constituting the first step of 2 biosynthetic pathways, one leading to arginine and/or urea and the other to pyrimidine nucleotides. The large subunit (synthetase) binds the substrates ammonia (free or transferred from glutamine from the small subunit), hydrogencarbonate and ATP and carries out an ATP-coupled ligase reaction, activating hydrogencarbonate by forming carboxy phosphate which reacts with ammonia to form carbamoyl phosphate.
  Evidence for the pathway: by sequence model

Sub-pathway: L-arginine from L-ornithine and carbamoyl phosphate
Step 2 of 3: Argininosuccinate synthase, gene argG (SPD_0110), UniProt Q04MW7, EC 6.3.4.5
  L-citrulline + L-aspartate + ATP = 2-(N(omega)-L-arginino)succinate + AMP + diphosphate + H(+) [RHEA:10932]
  Location: Cytoplasm
  Evidence for the pathway: by sequence model
Step 3 of 3: Argininosuccinate lyase, gene argH (SPD_0111), UniProt Q04MW6, EC 4.3.2.1
  2-(N(omega)-L-arginino)succinate = fumarate + L-arginine [RHEA:24020]
  Location: Cytoplasm
  Evidence for the pathway: by sequence model

Pathway: L-arginine biosynthesis (amino-acid biosynthesis) in Streptococcus pneumoniae serotype 2 (strain D39 / NCTC 7466).
